# Respiratory chain complex I (subcomplex I lambda), mitochondrial
Organism: Bos taurus
Source: CORUM 5.0

Subunits:
NDUFA12
NDUFA13
NDUFA2
NDUFA5
NDUFA7
NDUFB7
NDUFS1
NDUFS2
NDUFS3
NDUFS6
NDUFS7
NDUFS8
NDUFV1
NDUFV2
NDUFV3